A human signalling or metabolic network element (an asterisk marks a variant)

## Definition
NS3 -| TP53

## Steps
1) NS3 inhibits TP53.

## Perturbants
- K22273 (NS3)  NS3; HCV serine protease NS3

## Genes
- TP53; tumor protein p53 (GeneID 7157)

Name of this network: HCV NS3 to p21-cell cycle G1/S
KEGG network element N00522, Homo sapiens
Type: Pathogen

## Network maps
- Hepatocellular carcinoma (nt06263)
- Hepatitis C virus (HCV) (nt06163)

## Pathways
- Hepatitis C (hsa05160)

## Diseases
- Hepatocellular carcinoma (H00048)

## References
- Kwun HJ et al. p53-dependent transcriptional repression of p21(waf1) by hepatitis C virus NS3. J Gen Virol 82:2235-41 (2001) doi:10.1099/0022-1317-82-9-2235
